Fpr1, formyl peptide receptor 1 (Rattus norvegicus)
===================================================

Lipid-related gene in the LIPID MAPS Proteome Database (LMP013089). Gene ID 292409. UniProt D4A7Q2.

Alternate names: fMet-Leu-Phe receptor;
Map Location: 1q12
Similarity: Belongs to the G-protein coupled receptor 1 family
KEGG pathways: Neuroactive ligand-receptor interaction; Rap1 signaling pathway; Staphylococcus aureus infection
Reactome pathways: Class A/1 (Rhodopsin-like receptors); Formyl peptide receptors bind formyl peptides and many other ligands; G alpha (i) signalling events; GPCR downstream signaling; GPCR ligand binding; Peptide ligand-binding receptors; Signaling by GPCR; Signal Transduction
GO function: N-formyl peptide receptor activity (IEA); RAGE receptor binding (IPI)
GO process: phospholipase C-activating G-protein coupled receptor signaling pathway (IEA)
GO component: integral component of membrane (IEA)
Domains: Formyl peptide receptor 1; Formyl peptide receptor-related; G protein-coupled receptor, rhodopsin-like; GPCR, rhodopsin-like, 7TM